Resveratrol (part 2 of 38)
Homo sapiens, Comparative Toxicogenomics Database, MeSH D000077185

- FN1 (PMID 25707573)

Resveratrol affects the folding of protein:
- BAK1, BAX (PMID 16617056)

Resveratrol results in increased expression of protein alternative form:
- BCL2L11 (PMID 21179458)
- MAP1LC3B (PMID 24145604)

Resveratrol affects the expression of protein modified form:
- CASP3 (PMID 24218232)
- GSK3B (PMID 22234583)

Resveratrol metabolite results in decreased expression of protein:
- CCND1 (PMID 23650147)
- SPHK1 (PMID 22251058)

Resveratrol affects the localization of protein modified form:
- EGFR (PMID 23527233)
- TYR (PMID 17460731)

Resveratrol results in increased susceptibility to protein:
- FAS, TNFSF10 (PMID 20097879)

Resveratrol binds to mRNA:
- MIR122, MIR33A (PMID 24165878)

Resveratrol results in increased expression of protein mutant form:
- NDUFV1, NDUFV2 (PMID 24365713)

Resveratrol results in decreased methylation of promoter:
- NFE2L2 (PMID 24894866)
- PTEN (PMID 21801466)

Resveratrol results in decreased susceptibility to protein modified form:
- AGT (PMID 20429690)

Resveratrol affects the folding of protein modified form:
- APP (PMID 23386614)

Resveratrol results in increased degradation of protein modified form:
- APP (PMID 20080969)

Resveratrol analog results in increased expression of:
- BECN1 (PMID 23273518)

Resveratrol results in decreased cleavage of protein:
- CFLAR (PMID 18222423)

Resveratrol results in increased degradation of mRNA:
- CYP1A1 (PMID 11597580)

Resveratrol results in increased activity of protein mutant form:
- ESR1 (PMID 17141713)

Resveratrol analog binds to protein:
- ESR2 (PMID 26970359)

Resveratrol affects the splicing of mutant form:
- FAH (PMID 23895425)

Resveratrol results in decreased expression of protein alternative form:
- FN1 (PMID 25707573)

Resveratrol results in decreased ubiquitination of protein:
- FOXO1 (PMID 25065674)

Resveratrol results in increased stability of protein:
- FOXO1 (PMID 25065674)

Resveratrol results in increased metabolism of protein:
- HDAC2 (PMID 23463510)

Resveratrol analog results in decreased secretion of protein:
- HEXB (PMID 24832111)

Resveratrol affects the expression of mRNA mutant form:
- HRAS (PMID 16369916)

Resveratrol affects the expression of protein mutant form:
- HRAS (PMID 16369916)

Resveratrol analog results in increased secretion of protein:
- IL1B (PMID 26243699)

Resveratrol results in decreased N-linked glycosylation of protein:
- LDLR (PMID 22153697)

Resveratrol results in increased O-linked glycosylation of protein:
- LDLR (PMID 22153697)

Resveratrol affects the metabolism of protein:
- MAP1LC3B (PMID 23680031)

Resveratrol results in increased lipidation of protein:
- MAP1LC3B (PMID 26969377)

Resveratrol affects the susceptibility to protein:
- MFGE8 (PMID 21505870)

Resveratrol results in decreased susceptibility to mRNA:
- MIR21 (PMID 23359184)

Resveratrol results in increased activity of promoter:
- NFE2L2 (PMID 21199573)

Resveratrol results in decreased degradation of protein:
- NFKBIA (PMID 18606398)

Resveratrol results in increased activity of:
- NOTCH1 (PMID 21743969)

Resveratrol metabolite results in increased activity of protein:
- NQO1 (PMID 20527891)

Resveratrol analog results in increased cleavage of protein:
- PARP1 (PMID 24044363)

Resveratrol results in increased ADP-ribosylation of protein:
- PARP1 (PMID 25533949)

Resveratrol analog results in decreased expression of:
- PTGS2 (PMID 24832111)

Resveratrol results in decreased localization of protein:
- RELA (PMID 21745208)

Resveratrol results in increased splicing of mRNA:
- XBP1 (PMID 17914584)

Interactions in context:
- [Plant Extracts co-treated with Resveratrol] results in decreased expression of A3GALT2 mRNA (PMID 23557933)
- [Plant Extracts co-treated with Resveratrol] results in decreased expression of A4GALT mRNA (PMID 23557933)
- [Plant Extracts co-treated with Resveratrol] results in increased expression of AAGAB mRNA (PMID 23557933)
- [Plant Extracts co-treated with Resveratrol] results in increased expression of AAMDC mRNA (PMID 23557933)
- [Plant Extracts co-treated with Resveratrol] results in increased expression of AAMP mRNA (PMID 23557933)
- [Plant Extracts co-treated with Resveratrol] results in decreased expression of AATK mRNA (PMID 23557933)
- 2-chloro-5-nitrobenzanilide inhibits the reaction [Resveratrol results in increased expression of ABCA1 mRNA] (PMID 23041272)
- 2-chloro-5-nitrobenzanilide inhibits the reaction [Resveratrol results in increased expression of ABCA1 protein] (PMID 23041272)
- ADORA2A protein promotes the reaction [Resveratrol results in increased expression of ABCA1 protein] (PMID 23041272)
- PPARG protein promotes the reaction [Resveratrol results in increased expression of ABCA1 mRNA] (PMID 23041272)
- PPARG protein promotes the reaction [Resveratrol results in increased expression of ABCA1 protein] (PMID 23041272)
- [Resveratrol results in increased expression of ABCA1 protein] which results in increased secretion of Cholesterol (PMID 20372816)
- ZM 241385 inhibits the reaction [Resveratrol results in increased expression of ABCA1 protein] (PMID 23041272)
- [Lipopolysaccharides co-treated with Resveratrol] results in decreased expression of ABCB1 mRNA (PMID 26667767)
- [methoxy poly(ethylene glycol-co-epsilon-caprolactone) co-treated with tocophersolan co-treated with Resveratrol] results in decreased expression of ABCB1 protein (PMID 25392124)
- [Resveratrol co-treated with Doxorubicin] results in decreased expression of ABCB1 mRNA (PMID 24161697)
- [[Resveratrol co-treated with Doxorubicin] results in decreased expression of ABCB1 mRNA] which results in increased uptake of Doxorubicin (PMID 24161697)
- Resveratrol inhibits the reaction [[[[Hyaluronic Acid binds to CD44 protein] which results in increased expression of and results in increased activity of EP300 protein] which results in increased acetylation of and results in increased activity of CTNNB1 protein] which results in increased expression of ABCB1 mRNA] (PMID 19047049)
- Resveratrol inhibits the reaction [[[[Hyaluronic Acid binds to CD44 protein] which results in increased expression of and results in increased activity of EP300 protein] which results in increased acetylation of and results in increased activity of CTNNB1 protein] which results in increased expression of ABCB1 protein] (PMID 19047049)
- Resveratrol inhibits the reaction [[[[Hyaluronic Acid binds to CD44 protein] which results in increased expression of and results in increased activity of EP300 protein] which results in increased acetylation of and results in increased activity of RELA protein] which results in increased expression of ABCB1 mRNA] (PMID 19047049)
- Resveratrol inhibits the reaction [[[[Hyaluronic Acid binds to CD44 protein] which results in increased expression of and results in increased activity of EP300 protein] which results in increased acetylation of and results in increased activity of RELA protein] which results in increased expression of ABCB1 protein] (PMID 19047049)
- Resveratrol inhibits the reaction [Rifampin results in increased expression of ABCB1 protein] (PMID 26394120)
- [Resveratrol results in increased susceptibility to Doxorubicin] which results in decreased expression of ABCB1 mRNA (PMID 24926353)
- [Resveratrol results in increased susceptibility to Doxorubicin] which results in decreased expression of ABCB1 protein (PMID 24926353)
- [Plant Extracts co-treated with Resveratrol] results in decreased expression of ABCB5 mRNA (PMID 23557933)
- [Plant Extracts co-treated with Resveratrol] results in increased expression of ABCB7 mRNA (PMID 23557933)
- ABCC1 protein results in decreased susceptibility to Resveratrol (PMID 16156793)
- [Resveratrol co-treated with Doxorubicin] results in decreased expression of ABCC1 mRNA (PMID 24161697)
- [[Resveratrol co-treated with Doxorubicin] results in decreased expression of ABCC1 mRNA] which results in increased uptake of Doxorubicin (PMID 24161697)
- Resveratrol inhibits the reaction [ABCC1 protein results in decreased susceptibility to Etoposide] (PMID 16156793)
- Resveratrol inhibits the reaction [ABCC1 protein results in increased export of S-(2,4-dinitrophenyl)glutathione] (PMID 16156793)
- Resveratrol promotes the reaction [ABCC1 protein results in increased hydrolysis of Adenosine Triphosphate] (PMID 16156793)
- [Resveratrol results in decreased expression of ABCC1] which results in increased uptake of Doxorubicin (PMID 20350534)
- ABCC2 protein affects the export of Resveratrol (PMID 15686436)
- Resveratrol inhibits the reaction [ABCC2 protein affects the export of ochratoxin A] (PMID 15955639)
- Resveratrol inhibits the reaction [Genistein promotes the reaction [RXRA protein binds to ABCC2 promoter]] (PMID 21689630)
- Resveratrol inhibits the reaction [Genistein results in increased expression of ABCC2 mRNA] (PMID 21689630, 26394120)
- Resveratrol inhibits the reaction [Genistein results in increased expression of ABCC2 protein] (PMID 21689630, 26394120)
- Resveratrol metabolite promotes the reaction [ABCC3 protein results in increased transport of estradiol-17 beta-glucuronide] (PMID 19114588)
- ABCC4 protein results in decreased susceptibility to Resveratrol (PMID 16156793)
- Resveratrol inhibits the reaction [ABCC4 protein results in increased export of Cyclic GMP] (PMID 16156793)
- Resveratrol promotes the reaction [ABCC4 protein results in increased hydrolysis of Adenosine Triphosphate] (PMID 16156793)
- ABCC5 protein results in decreased susceptibility to Resveratrol (PMID 16156793)
- Resveratrol inhibits the reaction [ABCC5 protein results in increased export of 2',7'-bis(carboxyethyl)-5(6)-carboxyfluorescein] (PMID 16156793)
- [Plant Extracts co-treated with Resveratrol] results in decreased expression of ABCC8 mRNA (PMID 23557933)
- [Plant Extracts co-treated with Resveratrol] results in increased expression of ABCD3 mRNA (PMID 23557933)
- [Plant Extracts co-treated with Resveratrol] results in increased expression of ABCF3 mRNA (PMID 23557933)
- [Coumestrol co-treated with Resveratrol] results in decreased expression of ABCG1 mRNA (PMID 19167446)
- PPARG protein promotes the reaction [Resveratrol results in increased expression of ABCG1 mRNA] (PMID 23041272)
- [Resveratrol results in increased expression of ABCG1 protein] which results in increased secretion of Cholesterol (PMID 20372816)
- ZM 241385 inhibits the reaction [Resveratrol results in increased expression of ABCG1 protein] (PMID 23041272)
- ABCG2 protein affects the transport of Resveratrol (PMID 17032904)
- ABCG2 protein results in increased transport of Resveratrol metabolite (PMID 19114588)
- AHR protein promotes the reaction [Resveratrol results in increased expression of ABCG2 protein] (PMID 17077187)
- Elacridar inhibits the reaction [ABCG2 protein affects the transport of Resveratrol] (PMID 17032904)
- Elacridar inhibits the reaction [Protons promotes the reaction [ABCG2 protein results in increased export of Resveratrol]] (PMID 17032904)
- Protons promotes the reaction [ABCG2 protein results in increased export of Resveratrol] (PMID 17032904)
- Resveratrol analog inhibits the reaction [ABCG2 protein results in increased transport of Methotrexate] (PMID 19114588)
- [Plant Extracts co-treated with Resveratrol] results in decreased expression of ABCG8 mRNA (PMID 23557933)
- [Plant Extracts co-treated with Resveratrol] results in decreased expression of ABHD1 mRNA (PMID 23557933)
- [Coumestrol co-treated with Resveratrol] results in decreased expression of ABHD11 mRNA (PMID 19167446)
- [Plant Extracts co-treated with Resveratrol] results in decreased expression of ABHD14A mRNA (PMID 23557933)
- [Plant Extracts co-treated with Resveratrol] results in decreased expression of ABHD14B mRNA (PMID 23557933)
- [Plant Extracts co-treated with Resveratrol] results in decreased expression of ABHD17A mRNA (PMID 23557933)
- [Plant Extracts co-treated with Resveratrol] results in decreased expression of ABHD17AP4 mRNA (PMID 23557933)
- [Plant Extracts co-treated with Resveratrol] results in increased expression of ABHD3 mRNA (PMID 23557933)
- [Plant Extracts co-treated with Resveratrol] results in increased expression of ABI1 mRNA (PMID 23557933)
- [Plant Extracts co-treated with Resveratrol] results in decreased expression of ABI3BP mRNA (PMID 23557933)
- purmorphamine inhibits the reaction [Resveratrol results in decreased expression of [BCR protein mutant form binds to ABL1 protein mutant form]] (PMID 22397755)
- Resveratrol results in decreased expression of [BCR protein mutant form binds to ABL1 protein mutant form] (PMID 22397755)
- [Plant Extracts co-treated with Resveratrol] results in increased expression of ABRACL mRNA (PMID 23557933)
- [Plant Extracts co-treated with Resveratrol] results in increased expression of ABRAXAS2 mRNA (PMID 23557933)
- dorsomorphin inhibits the reaction [Resveratrol results in increased phosphorylation of ACACA protein] (PMID 21778691)
- [Plant Extracts co-treated with Resveratrol] results in increased expression of ACACA mRNA (PMID 23557933)
- Resveratrol inhibits the reaction [T0901317 results in increased expression of ACACA mRNA] (PMID 23651738)
- SIRT1 protein promotes the reaction [Resveratrol results in increased phosphorylation of ACACA protein] (PMID 18482975)
- [splitomicin results in decreased activity of SIRT1 protein] inhibits the reaction [Resveratrol results in increased phosphorylation of ACACA protein] (PMID 18482975)
- [Plant Extracts co-treated with Resveratrol] results in increased expression of ACAD10 mRNA (PMID 23557933)
- [Plant Extracts co-treated with Resveratrol] results in increased expression of ACAD11 mRNA (PMID 23557933)
- [Plant Extracts co-treated with Resveratrol] results in increased expression of ACAD9 mRNA (PMID 23557933)
- [Plant Extracts co-treated with Resveratrol] results in increased expression of ACADM mRNA (PMID 23557933)
- [Plant Extracts co-treated with Resveratrol] results in decreased expression of ACAN mRNA (PMID 23557933)
- Resveratrol inhibits the reaction [IL1B protein inhibits the reaction [[TGFB3 protein co-treated with Ascorbic Acid co-treated with Dexamethasone] results in increased expression of ACAN mRNA]] (PMID 26526931)
- [Plant Extracts co-treated with Resveratrol] results in increased expression of ACAP2 mRNA (PMID 23557933)
- Resveratrol inhibits the reaction [GBA1 protein mutant form results in decreased expression of ACAT1 protein] (PMID 26027833)
- [Plant Extracts co-treated with Resveratrol] results in increased expression of ACBD3 mRNA (PMID 23557933)
- [Plant Extracts co-treated with Resveratrol] results in increased expression of ACBD5 mRNA (PMID 23557933)
- [Plant Extracts co-treated with Resveratrol] results in increased expression of ACBD6 mRNA (PMID 23557933)
- [Plant Extracts co-treated with Resveratrol] results in decreased expression of ACCSL mRNA (PMID 23557933)
- [Plant Extracts co-treated with Resveratrol] results in decreased expression of ACD mRNA (PMID 23557933)
- [Plant Extracts co-treated with Resveratrol] results in decreased expression of ACHE mRNA (PMID 23557933)
- [Plant Extracts co-treated with Resveratrol] results in decreased expression of ACKR1 mRNA (PMID 23557933)
- [Coumestrol co-treated with Resveratrol] results in increased expression of ACOT4 mRNA (PMID 19167446)
- [Coumestrol co-treated with Resveratrol] results in increased expression of ACOT7 mRNA (PMID 19167446)
- [Plant Extracts co-treated with Resveratrol] results in increased expression of ACOT8 mRNA (PMID 23557933)
- [Plant Extracts co-treated with Resveratrol] results in increased expression of ACOT9 mRNA (PMID 23557933)
- [Plant Extracts co-treated with Resveratrol] results in increased expression of ACOX1 mRNA (PMID 23557933)
- [Plant Extracts co-treated with Resveratrol] results in increased expression of ACOX3 mRNA (PMID 23557933)
- [Plant Extracts co-treated with Resveratrol] results in increased expression of ACP3 mRNA (PMID 23557933)
- Resveratrol inhibits the reaction [[CSF1 protein co-treated with TNFSF11 protein] results in increased activity of ACP5 protein] (PMID 16267019)
- [Lipopolysaccharides co-treated with Resveratrol] results in increased expression of ACP6 mRNA (PMID 26667767)
- [Plant Extracts co-treated with Resveratrol] results in decreased expression of ACR mRNA (PMID 23557933)
- [Lipopolysaccharides co-treated with Resveratrol] results in decreased expression of ACSL3 mRNA (PMID 26667767)
- [Plant Extracts co-treated with Resveratrol] results in increased expression of ACSL4 mRNA (PMID 23557933)
- [Plant Extracts co-treated with Resveratrol] results in decreased expression of ACSM2A mRNA (PMID 23557933)
- [Lipopolysaccharides co-treated with Resveratrol] results in increased expression of ACSM3 mRNA (PMID 26667767)
- 3-deazaneplanocin inhibits the reaction [Resveratrol results in decreased expression of ACTA2 mRNA] (PMID 26934322)
- EZH2 mRNA promotes the reaction [Resveratrol results in decreased expression of ACTA2 mRNA] (PMID 26934322)
- Resveratrol inhibits the reaction [TGFB2 protein results in increased expression of ACTA2 mRNA] (PMID 25707573)
- Resveratrol inhibits the reaction [TGFB2 protein results in increased expression of ACTA2 protein] (PMID 25707573)
- [Plant Extracts co-treated with Resveratrol] results in decreased expression of ACTBL2 mRNA (PMID 23557933)
- [Plant Extracts co-treated with Resveratrol] results in decreased expression of ACTL10 mRNA (PMID 23557933)
- [Plant Extracts co-treated with Resveratrol] results in decreased expression of ACTL6B mRNA (PMID 23557933)
- [Plant Extracts co-treated with Resveratrol] results in decreased expression of ACTL9 mRNA (PMID 23557933)
- [Plant Extracts co-treated with Resveratrol] results in decreased expression of ACTMAP mRNA (PMID 23557933)
- [Plant Extracts co-treated with Resveratrol] results in increased expression of ACTR10 mRNA (PMID 23557933)
- [Plant Extracts co-treated with Resveratrol] results in increased expression of ACTR2 mRNA (PMID 23557933)
- [Plant Extracts co-treated with Resveratrol] results in increased expression of ACTR6 mRNA (PMID 23557933)
- [Plant Extracts co-treated with Resveratrol] results in decreased expression of ACY3 mRNA (PMID 23557933)
- [Coumestrol co-treated with Resveratrol] results in increased expression of ACYP1 mRNA (PMID 19167446)
- [Plant Extracts co-treated with Resveratrol] results in increased expression of ACYP1 mRNA (PMID 23557933)
- [Plant Extracts co-treated with Resveratrol] results in increased expression of ADA mRNA (PMID 23557933)
- [Plant Extracts co-treated with Resveratrol] results in decreased expression of ADAM11 mRNA (PMID 23557933)
- [Plant Extracts co-treated with Resveratrol] results in increased expression of ADAM17 mRNA (PMID 23557933)
- [Plant Extracts co-treated with Resveratrol] results in decreased expression of ADAM33 mRNA (PMID 23557933)
- [Plant Extracts co-treated with Resveratrol] results in increased expression of ADAM9 mRNA (PMID 23557933)
- [Plant Extracts co-treated with Resveratrol] results in decreased expression of ADAMTS12 mRNA (PMID 23557933)
- [Plant Extracts co-treated with Resveratrol] results in decreased expression of ADAMTS14 mRNA (PMID 23557933)
- [Plant Extracts co-treated with Resveratrol] results in decreased expression of ADAMTS16 mRNA (PMID 23557933)
- [Plant Extracts co-treated with Resveratrol] results in decreased expression of ADAMTS18 mRNA (PMID 23557933)
- [Plant Extracts co-treated with Resveratrol] results in decreased expression of ADAMTS2 mRNA (PMID 23557933)
- [Plant Extracts co-treated with Resveratrol] results in decreased expression of ADAMTS4 mRNA (PMID 23557933)
- [Plant Extracts co-treated with Resveratrol] results in decreased expression of ADAMTS7 mRNA (PMID 23557933)
- [Plant Extracts co-treated with Resveratrol] results in decreased expression of ADAMTSL1 mRNA (PMID 23557933)
- [Plant Extracts co-treated with Resveratrol] results in increased expression of ADAT1 mRNA (PMID 23557933)
- [Plant Extracts co-treated with Resveratrol] results in increased expression of ADAT2 mRNA (PMID 23557933)
- [Plant Extracts co-treated with Resveratrol] results in decreased expression of ADAT3 mRNA (PMID 23557933)
- [Coumestrol co-treated with Resveratrol] results in increased expression of ADD3 mRNA (PMID 19167446)
- [Plant Extracts co-treated with Resveratrol] results in decreased expression of ADGRA1 mRNA (PMID 23557933)
- [Lipopolysaccharides co-treated with Resveratrol] results in decreased expression of ADGRF2P mRNA (PMID 26667767)
- [Plant Extracts co-treated with Resveratrol] results in decreased expression of ADGRF3 mRNA (PMID 23557933)
- [Plant Extracts co-treated with Resveratrol] results in decreased expression of ADGRG2 mRNA (PMID 23557933)
- [Plant Extracts co-treated with Resveratrol] results in decreased expression of ADGRL2 mRNA (PMID 23557933)
- Resveratrol inhibits the reaction [Ethanol results in increased expression of ADH1B mRNA] (PMID 22056336)
- [Plant Extracts co-treated with Resveratrol] results in increased expression of ADH5P4 mRNA (PMID 23557933)
- [Plant Extracts co-treated with Resveratrol] results in decreased expression of ADIG mRNA (PMID 23557933)
- [Plant Extracts co-treated with Resveratrol] results in decreased expression of ADIPOQ mRNA (PMID 23557933)
- Resveratrol inhibits the reaction [IL1B protein results in decreased expression of ADIPOQ mRNA] (PMID 20531350)
- [Plant Extracts co-treated with Resveratrol] results in decreased expression of ADM2 mRNA (PMID 23557933)
- [Plant Extracts co-treated with Resveratrol] results in increased expression of ADNP mRNA (PMID 23557933)
- [Plant Extracts co-treated with Resveratrol] results in decreased expression of ADORA1 mRNA (PMID 23557933)
- ADORA2A protein promotes the reaction [Resveratrol results in increased expression of CYP27A1 protein] (PMID 23041272)
- ADORA2A protein promotes the reaction [Resveratrol results in increased expression of NR1H3 protein] (PMID 23041272)
- [Plant Extracts co-treated with Resveratrol] results in decreased expression of ADORA2A mRNA (PMID 23557933)
- [Plant Extracts co-treated with Resveratrol] results in increased expression of ADPGK mRNA (PMID 23557933)
- [Plant Extracts co-treated with Resveratrol] results in decreased expression of ADRA2B mRNA (PMID 23557933)
- [Plant Extracts co-treated with Resveratrol] results in decreased expression of ADRB1 mRNA (PMID 23557933)
- [Plant Extracts co-treated with Resveratrol] results in increased expression of ADSL mRNA (PMID 23557933)
- [Plant Extracts co-treated with Resveratrol] results in decreased expression of AFAP1 mRNA (PMID 23557933)
- [Plant Extracts co-treated with Resveratrol] results in increased expression of AFG2A mRNA (PMID 23557933)
- [Plant Extracts co-treated with Resveratrol] results in increased expression of AFG3L2 mRNA (PMID 23557933)
- [Plant Extracts co-treated with Resveratrol] results in decreased expression of AGBL4 mRNA (PMID 23557933)
- [2-chloro-5-nitrobenzanilide binds to and results in decreased activity of PPARG protein] inhibits the reaction [Resveratrol results in increased expression of AGER protein] (PMID 20372816)
- Resveratrol inhibits the reaction [ALB protein modified form results in increased expression of AGER protein] (PMID 23936610)
- [Resveratrol results in increased activity of PPARG protein] which results in decreased expression of AGER protein (PMID 20372816)
- [Plant Extracts co-treated with Resveratrol] results in increased expression of AGFG1 mRNA (PMID 23557933)
- [Plant Extracts co-treated with Resveratrol] results in decreased expression of AGFG2 mRNA (PMID 23557933)
- [Plant Extracts co-treated with Resveratrol] results in increased expression of AGGF1 mRNA (PMID 23557933)
- [Plant Extracts co-treated with Resveratrol] results in increased expression of AGK mRNA (PMID 23557933)
- [Plant Extracts co-treated with Resveratrol] results in increased expression of AGO4 mRNA (PMID 23557933)
- [Plant Extracts co-treated with Resveratrol] results in decreased expression of AGPAT1 mRNA (PMID 23557933)
- [Plant Extracts co-treated with Resveratrol] results in increased expression of AGPAT3 mRNA (PMID 23557933)
- [Plant Extracts co-treated with Resveratrol] results in increased expression of AGPS mRNA (PMID 23557933)
- [Coumestrol co-treated with Resveratrol] results in increased expression of AGR2 mRNA (PMID 19167446)
- [Coumestrol co-treated with Resveratrol] results in increased expression of AGR3 mRNA (PMID 19167446)
- [Plant Extracts co-treated with Resveratrol] results in decreased expression of AGRN mRNA (PMID 23557933)
- dorsomorphin inhibits the reaction [Resveratrol inhibits the reaction [AGT protein results in increased phosphorylation of PPP1R12A protein]] (PMID 24965170)
- [Plant Extracts co-treated with Resveratrol] results in decreased expression of AGT mRNA (PMID 23557933)
- Resveratrol inhibits the reaction [AGT protein results in increased activity of RHOA protein] (PMID 24965170)
- Resveratrol inhibits the reaction [AGT protein results in increased phosphorylation of PPP1R12A protein] (PMID 24965170)
- Resveratrol inhibits the reaction [Uric Acid results in increased expression of AGT mRNA] (PMID 25493383)
- Resveratrol inhibits the reaction [Uric Acid results in increased expression of AGT protein] (PMID 25493383)
- [Plant Extracts co-treated with Resveratrol] results in increased expression of AHCTF1 mRNA (PMID 23557933)
- [Plant Extracts co-treated with Resveratrol] results in increased expression of AHCYL1 mRNA (PMID 23557933)
- [Plant Extracts co-treated with Resveratrol] results in increased expression of AHCYL2 mRNA (PMID 23557933)
- [Plant Extracts co-treated with Resveratrol] results in decreased expression of AHDC1 mRNA (PMID 23557933)
- 6-formylindolo(3,2-b)carbazole inhibits the reaction [Resveratrol results in increased expression of AHR mRNA] (PMID 22762504)
- 6-formylindolo(3,2-b)carbazole promotes the reaction [Resveratrol affects the localization of AHR protein] (PMID 22762504)
- AHR mutant form inhibits the reaction [6-formylindolo(3,2-b)carbazole promotes the reaction [Resveratrol results in increased expression of CXCL8 mRNA]] (PMID 22762504)
- AHR mutant form inhibits the reaction [6-formylindolo(3,2-b)carbazole promotes the reaction [Resveratrol results in increased expression of CXCL8 protein]] (PMID 22762504)
- AHR mutant form inhibits the reaction [Resveratrol promotes the reaction [6-formylindolo(3,2-b)carbazole results in increased expression of CYP1A1 mRNA]] (PMID 22762504)
- AHR mutant form inhibits the reaction [Resveratrol results in increased expression of CXCL8 mRNA] (PMID 21756928, 22762504)
- AHR mutant form inhibits the reaction [Resveratrol results in increased expression of CXCL8 protein] (PMID 21756928, 22762504)
- AHR mutant form inhibits the reaction [Resveratrol results in increased expression of CYP1A1 mRNA] (PMID 21756928, 22762504)
- AHR protein promotes the reaction [Resveratrol results in increased expression of PON1 mRNA] (PMID 15458977)
- [Estradiol co-treated with Resveratrol] inhibits the reaction [Tetrachlorodibenzodioxin promotes the reaction [AHR protein binds to BRCA1 promoter]] (PMID 20631324)
- [Lipopolysaccharides co-treated with Resveratrol] results in decreased expression of AHR mRNA (PMID 26667767)
- Resveratrol analog binds to and results in increased activity of AHR protein (PMID 15634023)
- Resveratrol binds to and affects the localization of AHR protein (PMID 10496962)
- Resveratrol binds to and results in decreased activity of AHR protein (PMID 11959854, 18022818)
- Resveratrol inhibits the reaction [3,4,3',4'-tetrachlorobiphenyl promotes the reaction [[AHR protein binds to ARNT protein] which binds to RAF1 promoter]] (PMID 18708364)
- Resveratrol inhibits the reaction [AHR protein binds to CYP1A1 promoter] (PMID 9865727)
- Resveratrol inhibits the reaction [AHR protein results in decreased expression of BRCA1] (PMID 20631324)
- Resveratrol inhibits the reaction [Benzo(a)pyrene affects the localization of AHR protein] (PMID 33421718)
- Resveratrol inhibits the reaction [Benzo(a)pyrene binds to AHR protein] (PMID 10496959)
- Resveratrol inhibits the reaction [[Benzo(a)pyrene results in increased activity of AHR protein] promotes the reaction [AHR protein binds to CYP1A1 promoter]] (PMID 10496959)
- Resveratrol inhibits the reaction [[copper(II) nitrate binds to 1,10-phenanthroline binds to Quinolones] which results in increased activity of AHR protein] (PMID 27180721)
- Resveratrol inhibits the reaction [[copper(II) nitrate binds to 5-methyl-1,10-phenanthroline binds to Quinolones] which results in increased activity of AHR protein] (PMID 27180721)
- Resveratrol inhibits the reaction [Methylcholanthrene results in increased activity of AHR protein] (PMID 16359657)
- Resveratrol inhibits the reaction [[oltipraz promotes the reaction [AHR protein binds to CYP1A1 promoter]] which results in increased expression of CYP1A1 mRNA] (PMID 11959854)
- Resveratrol inhibits the reaction [Tetrachlorodibenzodioxin promotes the reaction [AHR protein binds to BRCA1 promoter]] (PMID 22197621)
- Resveratrol inhibits the reaction [Tetrachlorodibenzodioxin promotes the reaction [AHR protein binds to CYP1A1 enhancer]] (PMID 19376845, 20846786)
- Resveratrol inhibits the reaction [Tetrachlorodibenzodioxin promotes the reaction [AHR protein binds to CYP1A1 promoter]] (PMID 18001219, 20846786)
- Resveratrol inhibits the reaction [Tetrachlorodibenzodioxin promotes the reaction [AHR protein binds to CYP1B1 enhancer]] (PMID 19376845, 20846786)
- Resveratrol inhibits the reaction [Tetrachlorodibenzodioxin promotes the reaction [AHR protein binds to CYP1B1 promoter]] (PMID 20846786)
- Resveratrol inhibits the reaction [Tetrachlorodibenzodioxin promotes the reaction [AHR protein binds to PTGS2 promoter]] (PMID 18001219, 19056653)
